Reactions of EC class 5.3.1 outside named pathways (BKMS-react)

- corticosteroid side-chain-isomerase (EC 5.3.1.21): 11-Deoxycorticosterone = 20-hydroxy-3-oxopregn-4-en-21-al
   note: natural substrates
   ids: KEGG R04165; MetaCyc CORTICOSTEROID-SIDE-CHAIN-ISOMERASE-RXN; BRENDA BR228
- sulfoquinovose isomerase (EC 5.3.1.31): beta-sulfoquinovose = 6-sulfo-D-rhamnose
   note: natural substrates
   ids: MetaCyc RXN-22968; BRENDA BR53480
- L-rhamnose isomerase (EC 5.3.1.14); D-lyxose ketol-isomerase (EC 5.3.1.15); ribose isomerase (EC 5.3.1.20); xylose isomerase (EC 5.3.1.5); ribose-5-phosphate isomerase (EC 5.3.1.6): D-Ribose = D-ribulose
   note: natural substrates
   ids: KEGG R01081; SABIO-RK 558; BRENDA BR227
- D-apiose isomerase (EC 5.3.1.36): D-apiose = apulose
   note: natural substrates
   ids: BRENDA BR53197
- D-lyxose ketol-isomerase (EC 5.3.1.15); xylose isomerase (EC 5.3.1.5); mannose-6-phosphate isomerase (EC 5.3.1.8); L-ribulose isomerase (EC 5.3.1.B3): L-ribose = L-ribulose
   note: natural substrates
   ids: SABIO-RK 12690; BRENDA BR49231
- L-rhamnose isomerase (EC 5.3.1.14); D-arabinose isomerase (EC 5.3.1.3); L-arabinose isomerase (EC 5.3.1.4); glucose-6-phosphate isomerase (EC 5.3.1.9): D-galactose = D-tagatose
   note: natural substrates
   ids: SABIO-RK 7940; BRENDA BS368665
- D-sedoheptulose 7-phosphate isomerase (EC 5.3.1.28): Sedoheptulose 7-phosphate <=> D-glycero-alpha-D-manno-Heptose 7-phosphate
   note: natural substrates
   ids: 
- mannose isomerase (EC 5.3.1.7): aldehydo-D-mannose = keto-D-fructose
   note: natural substrates
   ids: MetaCyc MANNOSE-ISOMERASE-RXN
- ribose isomerase (EC 5.3.1.20): aldehydo-D-ribose = D-ribulose
   note: natural substrates
   ids: MetaCyc RIBOSE-ISOMERASE-RXN
- D-arabinose isomerase (EC 5.3.1.3): D-altropyranose = keto-D-psicose
   note: natural substrates
   ids: MetaCyc RXN-14969
- L-arabinose isomerase (EC 5.3.1.4): D-galactopyranose = D-tagatopyranose
   note: |FRAME: EC-5.3.1.4|, can catalyze the isomerization of |FRAME: D-galactopyranose| to |FRAME: D-tagatopyranose| |CITS: [10669396][Xu14][31591402]|.; natural substrates
   ids: MetaCyc RXN-22738
- xylose isomerase (EC 5.3.1.5): L-ribulofuranose = beta-L-ribofuranse
   note: natural substrates
   ids: MetaCyc RXN-22740
-  (EC 5.3.1.M5): diglucosylcaldarchaetidylinositol = glucosyl-caldito-caldarchaetidylinositol
   note: natural substrates
   ids: MetaCyc RXN-22877
- D-sedoheptulose 7-phosphate diisomerase (EC 5.3.1.B4): D-sedoheptulose 7-phosphate = D-glycero-D-altro-heptose 7-phosphate
   note: natural substrates
   ids: BRENDA BR52660
- D-lyxose ketol-isomerase (EC 5.3.1.15); galactose-6-phosphate isomerase (EC 5.3.1.26); ribose-5-phosphate isomerase (EC 5.3.1.6); mannose-6-phosphate isomerase (EC 5.3.1.8); L-ribulose isomerase (EC 5.3.1.B3): D-talose = D-tagatose
   note: natural substrates
   ids: BRENDA BS388478
- L-fucose isomerase (EC 5.3.1.25); D-arabinose isomerase (EC 5.3.1.3): D-altrose = D-psicose
   note: natural substrates
   ids: BRENDA BS388430
- L-fucose isomerase (EC 5.3.1.25); D-arabinose isomerase (EC 5.3.1.3): L-galactose = L-tagatose
   note: natural substrates
   ids: BRENDA BS388996
- L-fucose isomerase (EC 5.3.1.25): D-arabinose = D-ribose
   note: natural substrates
   ids: BRENDA BS427418
- D-lyxose ketol-isomerase (EC 5.3.1.15); ribose-5-phosphate isomerase (EC 5.3.1.6); mannose-6-phosphate isomerase (EC 5.3.1.8); L-ribulose isomerase (EC 5.3.1.B3): L-allose = L-psicose
   note: natural substrates
   ids: BRENDA BS401241
- L-rhamnose isomerase (EC 5.3.1.14); D-lyxose ketol-isomerase (EC 5.3.1.15); galactose-6-phosphate isomerase (EC 5.3.1.26); L-arabinose isomerase (EC 5.3.1.4); ribose-5-phosphate isomerase (EC 5.3.1.6); mannose-6-phosphate isomerase (EC 5.3.1.8): D-allose = D-psicose
   note: natural substrates
   ids: BRENDA BS1025
- L-arabinose isomerase (EC 5.3.1.4): D-fucose = D-fuculose
   note: natural substrates
   ids: BRENDA BS427419